(4E,9R,11R)-9,11-dihydroxy-2,4-dimethyl-3-oxotriacont-4-enoate (cpd32497) in ModelSEED biochemistry

formula C32H59O5, charge -1, mass 523.815; SMILES CCCCCCCCCCCCCCCCCCC[C@@H](O)C[C@H](O)CCC/C=C(\C)C(=O)C(C)C(=O)[O-]; InChIKey ICMCENBETJTZTD-HFKTZVCVSA-M

Synonyms: C32-carboxyphthiodiolenone

MetaCyc CPD-18673

Formed in:
- H2O + C32-carboxyphthiodiolenone-PpsAE <=> H+ + ACP + (4E,9R,11R)-9,11-dihydroxy-2,4-dimethyl-3-oxotriacont-4-enoate (rxn45753)
Consumed in:
- H+ + (4E,9R,11R)-9,11-dihydroxy-2,4-dimethyl-3-oxotriacont-4-enoate => CO2 + (4E)-9,11-dihydroxy-4-methyl-triacont-4-en-3-one (rxn40650, EC 4.1.1.M4)